L-arabinose degradation via L-ribulose in Escherichia fergusonii (strain ATCC 35469 / DSM 13698 / CCUG 18766 / IAM 14443 / JCM 21226 / LMG 7866 / NBRC 102419 / NCTC 12128 / CDC 0568-73)

Class: Carbohydrate degradation

Sub-pathway: D-xylulose 5-phosphate from L-arabinose (bacterial route)
Step 1 of 3: L-arabinose isomerase, gene araA (EFER_0071), UniProt B7LVT3, EC 5.3.1.4
  beta-L-arabinopyranose = L-ribulose [RHEA:14821]
  Cofactors: Mn(2+)
  Function: Catalyzes the conversion of L-arabinose to L-ribulose.
  Evidence for the pathway: by sequence model
Step 2 of 3: Ribulokinase, gene araB (EFER_0072), UniProt B7LVT4, EC 2.7.1.16
  D-ribulose + ATP = D-ribulose 5-phosphate + ADP + H(+) [RHEA:17601]
  L-ribulose + ATP = L-ribulose 5-phosphate + ADP + H(+) [RHEA:22072]
  Evidence for the pathway: by sequence model
